H2-L
Organism: Mus musculus
Protein name: H-2 class I histocompatibility antigen, L-D alpha chain

Receptors in cell-cell communication lists:
Cd8a (T-cell surface glycoprotein CD8 alpha chain): listed by CellChatDB v2; MHC-I signalling; cell-cell contact; KEGG: mmu04514
Cd8b1: listed by CellChatDB v2; MHC-I signalling; cell-cell contact; KEGG: mmu04514